iECABU_c1320: Unassigned
Organism: Escherichia coli ABU 83972
27 reactions and 33 genes.

1. Aconitate isomerase (spontaneous), EC 5.3.3.7
   Trans-Aconitate ⇌ Cis-Aconitate  (cytosol)
   Genes: none (spontaneous)
   Rhea 17266, 17268; KEGG R02244; MetaNetX MNXR95382

2. Trans-aconitate methyltransferase, EC 2.1.1.144
   Trans-Aconitate + S-Adenosyl-L-methionine → E-3-carboxy-2-pentenedioate 6-methyl ester + S-Adenosyl-L-homocysteine  (cytosol)
   Genes: tam
   Rhea 14971, 14970; KEGG R05763; MetaNetX MNXR95383

3. Apolipoprotein N-acyltransferase (phosphatidylethanolamine, periplasm)
   Applipoprotein + Phosphatidylethanolamine (dihexadecanoyl, n-C16:0) → 2-Acyl-sn-glycero-3-phosphoethanolamine (n-C16:0) + Lipoprotein  (periplasm)
   Genes: lnt and lpp
   MetaNetX MNXR95782

4. Apolipoprotein N-acyltransferase (phosphatidylglycerol, periplasm)
   Applipoprotein + Phosphatidylglycerol (dihexadecanoyl, n-C16:0) → 2-Acyl-sn-glycero-3-phosphoglycerol (n-C16:0) + Lipoprotein  (periplasm)
   Genes: lnt and lpp
   MetaNetX MNXR95784

5. Catalase, EC 1.11.1.21, 1.11.1.6
   2 Hydrogen peroxide → 2 H2O + O2  (cytosol)
   Genes: katE or katG
   Rhea 20309, 20310; KEGG R00009; MetaNetX MNXR96455 Closed in the default model.

6. Carbamate kinase, EC 2.7.2.2
   ATP + CO2 + Ammonium ⇌ ADP + Carbamoyl phosphate + 2 H+  (cytosol)
   Genes: arcC or yahI or yqeA
   Rhea 10154, 10152; KEGG R00150; MetaNetX MNXR96482

7. Choline dehydrogenase, EC 1.1.1.1
   Choline + Nicotinamide adenine dinucleotide → Betaine aldehyde + H+ + Nicotinamide adenine dinucleotide - reduced  (cytosol)
   Genes: betA
   Rhea 33054, 33052; KEGG R08557; MetaNetX MNXR96697

8. Betaine-aldehyde dehydrogenase, EC 1.2.1.8
   Betaine aldehyde + H2O + Nicotinamide adenine dinucleotide → Glycine betaine + 2 H+ + Nicotinamide adenine dinucleotide - reduced  (cytosol)
   Genes: betB
   Rhea 15305, 15306; KEGG R02565; MetaNetX MNXR96237

9. Betaine-aldehyde dehydrogenase, EC 1.2.1.8
   Betaine aldehyde + H2O + Nicotinamide adenine dinucleotide phosphate → Glycine betaine + 2 H+ + Nicotinamide adenine dinucleotide phosphate - reduced  (cytosol)
   Genes: betB
   Rhea 30070, 30069; KEGG R02566; MetaNetX MNXR96238

10. DsbA protein reoxidation reaction (anaerobic)
   Periplasmic protein disulfide isomerase I (reduced) [periplasm] + Menaquinone 8 [cytosol] → Periplasmic protein disulfide isomerase I (oxidized) [periplasm] + Menaquinol 8 [cytosol]
   Genes: dsbA and dsbB
   MetaNetX MNXR97792

11. DsbC:glutathione thiotransferase
   Protein disulfide isomerase II (oxidized) + 2 Reduced glutathione → Protein disulfide isomerase II (reduced) + Oxidized glutathione  (periplasm)
   Genes: dsbC
   MetaNetX MNXR97793

12. DsbD reductase
   Fused thiol:disulfide interchange protein (oxidized) + Reduced thioredoxin → Fused thiol:disulfide interchange protein (reduced) + Oxidized thioredoxin  (cytosol)
   Genes: (dsbD and trxC) or (dsbD and trxA)
   MetaNetX MNXR97794

13. DsbG:glutathione thiotransferase
   Periplasmic disulfide isomerase/thiol-disulphide oxidase (oxidized) + 2 Reduced glutathione → Periplasmic disulfide isomerase/thiol-disulphide oxidase (reduced) + Oxidized glutathione  (periplasm)
   Genes: dsbG
   MetaNetX MNXR97795

14. DsbA protein reoxidation reaction (aerobic)
   Periplasmic protein disulfide isomerase I (reduced) [periplasm] + Ubiquinone-8 [cytosol] → Periplasmic protein disulfide isomerase I (oxidized) [periplasm] + Ubiquinol-8 [cytosol]
   Genes: dsbA and dsbB
   MetaNetX MNXR97791

15. Cyanide sulfurtransferase, EC 2.8.1.1
   Hydrogen cyanide + Thiosulfate → H+ + Sulfite + Thiocyanate  (cytosol)
   Genes: glpE
   Rhea 16883, 16884; KEGG R01931; MetaNetX MNXR138187

16. Flavodoxin reductase (NADPH)
   2 Flavodoxin semi oxidized + Nicotinamide adenine dinucleotide phosphate - reduced → 2 Flavodoxin reduced + H+ + Nicotinamide adenine dinucleotide phosphate  (cytosol)
   Genes: (fldA and fpr) or (fldB and fpr)
   MetaNetX MNXR99599

17. HCO3 equilibration reaction, EC 4.2.1.1
   CO2 + H2O ⇌ H+ + Bicarbonate  (cytosol)
   Genes: yadF
   Rhea 10749, 10748; KEGG R10092, R00132; MetaNetX MNXR100482

18. Glutaredoxin reductase, EC 1.8.4.2
   Glutaredoxin (oxidized) + 2 Reduced glutathione → Glutaredoxin (reduced) + Oxidized glutathione  (cytosol)
   Genes: ECABU_c12780 or grxC or ydhD or grxA
   MetaNetX MNXR100431

19. Glutathione peridoxase, EC 1.11.1.9
   2 Reduced glutathione + Hydrogen peroxide → Oxidized glutathione + 2 H2O  (cytosol)
   Genes: btuE
   Rhea 16833, 16836; KEGG R00274; MetaNetX MNXR100446

20. Oxamate transcarbamoylase, EC 2.1.3.5
   Oxalureate + Phosphate → Carbamoyl phosphate + Oxamate  (cytosol)
   Rhea 22986, 22985; KEGG R02937; MetaNetX MNXR102236

21. Phosphonate hydrogenase (periplasm)
   H2O + Phosphonate → Hydrogen + Phosphate  (periplasm)
   Genes: phoA
   Rhea 29453, 29454; MetaNetX MNXR103149

22. Selenophosphate synthase, EC 2.7.9.3
   ATP + H2O + Selenide → AMP + Phosphate + Selenophosphate  (cytosol)
   Genes: selD
   Rhea 18740, 18739; KEGG R03595; MetaNetX MNXR104322

23. Superoxide dismutase, EC 1.15.1.1
   2 H+ + 2 Superoxide anion → Hydrogen peroxide + O2  (cytosol)
   Genes: sodA or sodB
   Rhea 20696, 20699; KEGG R00275; MetaNetX MNXR104498 Closed in the default model.

24. Superoxide dismutase, EC 1.15.1.1
   2 H+ + 2 Superoxide anion → Hydrogen peroxide + O2  (periplasm)
   Genes: sodC
   Rhea 20696, 20699; KEGG R00275; MetaNetX MNXR104498 Closed in the default model.

25. Uricase, EC 1.7.3.3
   2 H2O + O2 + Urate → Allantoin + CO2 + Hydrogen peroxide  (cytosol)
   Rhea 30654, 30652; MetaNetX MNXR105159

26. Hydrogen peroxide reductase (thioredoxin), EC 1.11.1.15, 1.11.1.16
   Hydrogen peroxide + Reduced thioredoxin → 2 H2O + Oxidized thioredoxin  (cytosol)
   Genes: (bcp and trxA) or (bcp and trxC) or btuE
   MetaNetX MNXR104815

27. Flavodoxin reductase (NADPH), EC 1.19.1.1
   Flavodoxin (oxidized) - obsolete + H+ + Nicotinamide adenine dinucleotide phosphate - reduced → Flavodoxin (reduced) - obsolete + Nicotinamide adenine dinucleotide phosphate  (cytosol)
   Genes: (fldA and fpr) or (fldB and fpr)
   KEGG R11485; MetaNetX MNXR99598

Genes: tam, lnt, lpp, betB, katE, katG, arcC, yahI, yqeA, betA, dsbA, dsbB, dsbC, dsbD, trxC, trxA, dsbG, glpE, fldA, fpr, fldB, yadF, ECABU_c12780, grxC, ydhD, grxA, btuE, phoA, selD, sodA, sodB, sodC, bcp